Ift70b (MGI:MGI:1919671)
Organism: Mus musculus
Type: Gene Ontology causal activity model

Annotated activities:
- Ift70b acts causally upstream of or within intraciliary transport [curator inference: PMID 23810713]
Other statements:
- Ift70b (located in ciliary basal body) [sequence orthology: PMID 22922713]
- Ift70b (part of intraciliary transport particle B) [direct assay: PMID 23810713]